Regulon: YodB/CatR regulon
Species: Bacillus amyloliquefaciens FZB42
Database: RegPrecise 3
Biological process: Oxidative stress response
Effector: Diamide; Quinone
Regulator family: HxlR
Regulator locus tag: RBAM_030960, RBAM_019300
Regulog: YodB/CatR - Bacillales
Regulator type: Transcription factor
Regulation mode: repressor
Size: 5 genes in 4 operons
Method: comparative genomics reconstruction; positions are relative to the first gene's start codon

Regulated operons:
- yodC. Site: AGTTACATTTAGTAAGC at -63 (score 5.3). Genes: yodC (RBAM_019310): Putative NAD(P)H nitroreductase.
- yodB. Site: GCTTACTAAATGTAACT at -80 (score 5.3). Genes: yodB (RBAM_019300): Transcriptional regulator of oxidative stress, HxlR family.
- spxA. Site: ACTTACTTTTTTATAGT at -105 (score 4.6). Genes: spxA (RBAM_011500): RNA polymerase-binding transcriptional regulator of oxidative stress response.
- catD-catE. Site: GCTTACATAAAGTAAGT at -42 (score 5.5). Genes: catD (RBAM_008420): Catechol-2,3-dioxygenase membrane subunit; catE (RBAM_008430): Catechol-2,3-dioxygenase subunit.
